tRNA charging in Escherichia coli C
Subsystem of iEC1344_C, a genome-scale metabolic model of Escherichia coli C. It holds 22 reactions and 24 genes.
The model file names no subsystems; reactions are grouped by the subsystem or pathway that their identifiers have in BiGG, VMH, KEGG or MetaCyc, so a group may be only a fragment of its pathway.

- L-Alanine + ATP + TRNA(Ala) → L-Alanyl-tRNA(Ala) + AMP + Diphosphate in the cytosol. Alanyl-tRNA synthetase (EC 6.1.1.7), encoded by AlaS.
- L-Aspartate + ATP + TRNA(Asp) → AMP + L-Aspartyl-tRNA(Asp) + Diphosphate in the cytosol. Aspartyl-tRNA synthetase (EC 6.1.1.12, 6.1.1.23), encoded by AspS.
- ATP + L-Cysteine + TRNA(Cys) → AMP + L-Cysteinyl-tRNA(Cys) + Diphosphate in the cytosol. Cysteinyl-tRNA synthetase (EC 6.1.1.16, 6.1.1.15), encoded by CysS.
- L-Arginine + ATP + TRNA(Arg) → AMP + L-Arginyl-tRNA(Arg) + Diphosphate in the cytosol. Arginyl-tRNA synthetase (EC 6.1.1.19), encoded by ArgS.
- L-Asparagine + ATP + TRNA Asn → AMP + L-Asparaginyl-tRNA(Asn) + Diphosphate in the cytosol. Asparaginyl-tRNA synthetase (EC 6.1.1.22), encoded by AsnS.
- ATP + L-Glutamine + TRNA(Gln) → AMP + L-Glutaminyl-tRNA(Gln) + Diphosphate in the cytosol. Glutaminyl-tRNA synthetase (EC 6.1.1.18), encoded by GlnS.
- ATP + L-Isoleucine + TRNA(Ile) → AMP + L-Isoleucyl-tRNA(Ile) + Diphosphate in the cytosol. Isoleucyl-tRNA synthetase (EC 6.1.1.5), encoded by IleS.
- ATP + L-Histidine + TRNA(His) → AMP + L-Histidyl-tRNA(His) + Diphosphate in the cytosol. Histidyl-tRNA synthetase (EC 6.1.1.21), encoded by HisS.
- ATP + Glycine + TRNA(Gly) → AMP + Glycyl-tRNA(Gly) + Diphosphate in the cytosol. Glycyl-tRNA synthetase (EC 6.1.1.14), encoded by GlyS and GlyQ.
- ATP + L-Leucine + TRNA(Leu) → AMP + L-Leucyl-tRNA(Leu) + Diphosphate in the cytosol. Leucyl-tRNA synthetase (EC 6.1.1.4), encoded by LeuS.
- ATP + L-Lysine + TRNA(Lys) → AMP + L-Lysine-tRNA (Lys) + Diphosphate in the cytosol. Lysyl-tRNA synthetase (EC 6.1.1.6), encoded by LysU or LysS.
- ATP + L-Methionine + TRNA(Met) → AMP + L-Methionyl-tRNA (Met) + Diphosphate in the cytosol. Methionyl-tRNA synthetase (EC 6.1.1.10), encoded by MetG.
- 10-Formyltetrahydrofolate + L-Methionyl-tRNA (Met) → N-Formylmethionyl-tRNA + H+ + 5,6,7,8-Tetrahydrofolate in the cytosol. Methionyl-tRNA formyltransferase (EC 2.1.2.9), encoded by Fmt.
- ATP + L-Proline + TRNA(Pro) → AMP + Diphosphate + L-Prolyl-tRNA(Pro) in the cytosol. Prolyl-tRNA synthetase (EC 6.1.1.15), encoded by ProS.
- ATP + L-Phenylalanine + TRNA(Phe) → AMP + L-Phenylalanyl-tRNA(Phe) + Diphosphate in the cytosol. Phenylalanyl-tRNA synthetase (EC 6.1.1.20), encoded by PheT and PheS.
- ATP + L-Serine + TRNA(Ser) → AMP + Diphosphate + L-Seryl-tRNA(Ser) in the cytosol. Seryl-tRNA synthetase (EC 6.1.1.11), encoded by SerS.
- ATP + L-Serine + TRNA(SeCys) → AMP + Diphosphate + L-Seryl-tRNA(Sec) in the cytosol. Seryl-tRNA synthetase (selenocystein) (EC 6.1.1.11), encoded by SerS.
- Selenophosphate + L-Seryl-tRNA(Sec) → H+ + Phosphate + L-Selenocysteinyl-tRNA(Sec) in the cytosol. Selenocysteine synthase (EC 2.9.1.1), encoded by SelA.
- ATP + TRNA(Tyr) + L-Tyrosine → AMP + Diphosphate + L-Tyrosyl-tRNA(Tyr) in the cytosol. Tyrosyl-tRNA synthetase (EC 6.1.1.1), encoded by TyrS.
- ATP + L-Threonine + TRNA(Thr) → AMP + Diphosphate + L-Threonyl-tRNA(Thr) in the cytosol. Threonyl-tRNA synthetase (EC 6.1.1.3), encoded by ThrS.
- ATP + TRNA(Trp) + L-Tryptophan → AMP + Diphosphate + L-Tryptophanyl-tRNA(Trp) in the cytosol. Tryptophanyl-tRNA synthetase (EC 6.1.1.2), encoded by TrpS.
- ATP + TRNA(Val) + L-Valine → AMP + Diphosphate + L-Valyl-tRNA(Val) in the cytosol. Valyl-tRNA synthetase (EC 6.1.1.9), encoded by ValS.